Candidate Homo sapiens genes, from OCR of the figure and alias matching: AR, WAS, SYP, DCT, 107966124
Candidate Mus musculus genes, from OCR of the figure and alias matching: Ar, Was, te, Syp, Dct, tor, Sta, 107966128

Caption: Genes, up-regulated in males: Most of upregulated gene the involved in biological regulation, G-protein coupled receptor signaling pathway and regulation of cell differentiation. Smaller functional groups of genes, involved in the regulation of oskar mRNA translation, spermatogenesis, regulation of reproductive process and phospholipase C-activating G-protein coupled receptor signaling pathway were also upregulated. Genes, down-regulated in males: The genes characterized with decreased expression were mostly known to be involved in the cellular respiration and related functional category of mitochondrial ATP synthesis coupled electron transport. Small independent cluster of carboxylic acid metabolic process was also downregulated. Genes, up-regulated in females: Most of genes were annotated as involved in the processes of the proteolysis, defense response, and response to biotic stimulus. The smaller clusters of cellular response to heat and humoral immune response were revealed. Genes, down-regulated in females: The most of downregulated genes were annotated as involved in cell communication. Related functional categories, such as homophilic cell adhesion, were also revealed.
Paper: Mining Gene Expression Data for Pollutants (Dioxin, Toluene, Formaldehyde) and Low Dose of Gamma-Irradiation. Alexey Moskalev, et al. PLoS One. 2014;9(1):e86051. PMC3901678, F6
Pathway figure: Mining Gene Expression Data for Pollutants (Dioxin, Toluene, Formaldehyde) and Low Dose of Gamma-Irradiation
